A drug

Properties:
* Formula: C18H22N4O2. HBr
* Exact mass: 406.1004
* Mol weight: 407.30

Efficacy:
* Antirheumatic, Immunosuppressant, Janus kinase (JAK) inhibitor

Targets:
* JAK1
* JAK2
* JAK3

Class:
* Anti-inflammatory
* DG01985  Disease modifying anti-rheumatic drug (DMARD)
* DG02020  JAK inhibitor

Name of this drug: Peficitinib hydrobromide (JAN/USAN)
KEGG drug D10721
Also called: Smyraf (TN)

Classification:
* Anatomical Therapeutic Chemical (ATC) classification > L ANTINEOPLASTIC AND IMMUNOMODULATING AGENTS > L04 IMMUNOSUPPRESSANTS > L04A IMMUNOSUPPRESSANTS > L04AF Janus-associated kinase (JAK) inhibitors > L04AF06 Peficitinib
* Therapeutic category of drugs in Japan > 3  Agents affecting metabolism > 39  Other agents affecting metabolism > 399  Miscellaneous > 3999  Others
* Drug groups > Anti-inflammatory > DG01985  Disease modifying anti-rheumatic drug (DMARD) > DG02020  JAK inhibitor > DG01853  Peficitinib
* Drug classes > Immunological agent > DG02020  JAK inhibitor
* Drug classes > Antirheumatic agent > DG01985  Disease modifying anti-rheumatic drug (DMARD)
* Target-based classification of drugs > Protein kinases > Non-receptor tyrosine kinases > JAK family > JAK1
* Target-based classification of drugs > Protein kinases > Non-receptor tyrosine kinases > JAK family > JAK2
* Target-based classification of drugs > Protein kinases > Non-receptor tyrosine kinases > JAK family > JAK3
* New drug approvals in Japan [br08318.html] > Drugs with new active ingredients
* New drug approvals in the USA, Europe and Japan [br08328.html] > Approval dates by FDA, EMA and PMDA

Comment:
* Prevention of rejection in solid organ transplantation, Treatment of psoriasis, Treatment of rheumatoid arthritis
* Therapeutic category: 3999
* ATC code: L04AF06
* Chemical structure group: DG01853
* Product (DG01853): D10721<JP>

Cross-references:
* CAS: 1353219-05-2
* PubChem: 254741682
